Phosphoglycerate kinase (gene PGK, UniProt A7H5C5, HMDBP13269)

Organism: Campylobacter jejuni subsp. doylei 269.97
EC: 2.7.2.3
Domains: PGK (PF00162)

Pathways:
Biosynthesis of amino acids (map01230); Biosynthesis of secondary metabolites (map01110); Carbon metabolism (map01200); glycolysis; Glycolysis / Gluconeogenesis (map00010); Microbial metabolism in diverse environments (map01120)

Gene Ontology:
Biological process: glycolysis
Cellular component: cytoplasm
Molecular function: ATP binding; phosphoglycerate kinase activity